A KEGG ortholog group

Pathways:
Yersinia infection (map05135)

Networks:
Yersinia (nt06183)
NLR signaling (nt06521)
Yersinia YopK to NLRP3 Inflammasome signaling pathway (N00864)
Yersinia YopK to NLRC4 Inflammasome signaling pathway (N00865)

The ortholog described above: protein YopQ
KEGG ortholog K23477
Symbol: yopQ, yopK

References:
Holmstrom A et al. Virulence plasmid-encoded YopK is essential for Yersinia pseudotuberculosis to cause systemic infection in mice. Infect Immun 63:2269-76 (1995) PMID:7768608
